MIRLET7E (microRNA let-7e)
Signalling relations curated in SPIKE. Organism: Homo sapiens.

Member of: let-7 (family)
Downstream: MIRLET7E inhibits (-) WNT1. Luciferase activity assay [Hashimi 2009, PMID 19398721]
Downstream: MIRLET7E inhibits (-) HMGA2. Northern blot [Lee 2007, PMID 17437991]